Lysine biosynthesis in Natronomonas pharaonis
Subsystem of OptFlux repository model iOG654, a genome-scale metabolic model of Natronomonas pharaonis. It holds 9 reactions.
The model file names no subsystems; reactions are grouped by the subsystem or pathway that their identifiers have in BiGG, VMH, KEGG or MetaCyc, so a group may be only a fragment of its pathway.

reaction | equation | compartment | EC | gene rule | PMID
R02734: N-Succinyl-LL-2,6-diaminoheptanedioate amidohydrolase | N-Succinyl-LL-2,6-diaminoheptanedioate + H2O <=> Succinate + LL-2,6-Diaminoheptanedioate | intracellular | - | - | -
R02735: LL-2,6-Diaminoheptanedioate 2-epimerase | LL-2,6-Diaminoheptanedioate <=> meso-2,6-Diaminoheptanedioate | intracellular | - | - | -
R00451: meso-2,6-Diaminoheptanedioate carboxy-lyase | meso-2,6-Diaminoheptanedioate + H+ <=> L-Lysine + CO2 | intracellular | - | - | -
R04475: N-Succinyl-L-2,6-diaminoheptanedioate:2-ocoglytarate | N-Succinyl-LL-2,6-diaminoheptanedioate + 2-Oxoglutarate <=> N-Succinyl-2-L-amino-6-oxoheptanedioate + L-Glutamate | intracellular | - | - | -
R04365: Succinyl-CoA:2,3,4,5-tetrahydropyridine-2,6-dicarboxylate | Succinyl-CoA + 2,3,4,5-Tetrahydrodipicolinate + H2O <=> CoA + N-Succinyl-2-L-amino-6-oxoheptanedioate | intracellular | - | - | -
R04336: - | L-2-Amino-6-oxoheptanedioate <=> 2,3,4,5-Tetrahydrodipicolinate + H2O + H+ | intracellular | - | - | -
R04199: 2,3,4,5-Tetrahydrodipicolinate:NADP+ oxidoreductase | 2,3,4,5-Tetrahydrodipicolinate + NADP+ <=> L-2,3-Dihydrodipicolinate + NADPH + H+ | intracellular | - | - | -
R04198: 2,3,4,5-Tetrahydrodipicolinate:NAD+ oxidoreductase | 2,3,4,5-Tetrahydrodipicolinate + NAD+ <=> L-2,3-Dihydrodipicolinate + NADH + H+ | intracellular | - | - | -
R00271: 2-Hydroxybutane-1,2,4-tricarboxylate 2-oxoglutarate-lyase | Acetyl-CoA + H2O + 2-Oxoglutarate => 2-Hydroxybutane-1,2,4-tricarboxylate + CoA + H+ | intracellular | - | - | -